A human signalling or metabolic network element (an asterisk marks a variant)

Definition
HTT* -> JNK3 -| (KIF5+KLC) == (TUBA+TUBB)

Steps
(1) HTT* activates JNK3 (MAPK10).
(2) JNK3 inhibits (KIF5+KLC) ((KIF5A, KIF5B, KIF5C)+(KLC1, KLC2, KLC3, KLC4)).
(3) (KIF5+KLC) forms a complex with (TUBA+TUBB) ((TUBA1A, TUBA1B, TUBA1C, TUBA3C, TUBA3D, TUBA3E, TUBA4A, TUBA8)+(TUBB, TUBB1, TUBB2A, TUBB2B, TUBB3, TUBB4A, TUBB4B, TUBB6, TUBB8)).

Variants
3064v1 (HTT*)  HTT mutation

Genes
HTT; huntingtin (GeneID 3064)
MAPK10; mitogen-activated protein kinase 10 (GeneID 5602)
KIF5A; kinesin family member 5A (GeneID 3798)
KIF5B; kinesin family member 5B (GeneID 3799)
KIF5C; kinesin family member 5C (GeneID 3800)
KLC1; kinesin light chain 1 (GeneID 3831)
KLC2; kinesin light chain 2 (GeneID 64837)
KLC3; kinesin light chain 3 (GeneID 147700)
KLC4; kinesin light chain 4 (GeneID 89953)
TUBA1A; tubulin alpha 1a (GeneID 7846)
TUBA1B; tubulin alpha 1b (GeneID 10376)
TUBA1C; tubulin alpha 1c (GeneID 84790)
TUBA3C; tubulin alpha 3c (GeneID 7278)
TUBA3D; tubulin alpha 3d (GeneID 113457)
TUBA3E; tubulin alpha 3e (GeneID 112714)
TUBA4A; tubulin alpha 4a (GeneID 7277)
TUBA8; tubulin alpha 8 (GeneID 51807)
TUBB; tubulin beta class I (GeneID 203068)
TUBB1; tubulin beta 1 class VI (GeneID 81027)
TUBB2A; tubulin beta 2A class IIa (GeneID 7280)
TUBB2B; tubulin beta 2B class IIb (GeneID 347733)
TUBB3; tubulin beta 3 class III (GeneID 10381)
TUBB4A; tubulin beta 4A class IVa (GeneID 10382)
TUBB4B; tubulin beta 4B class IVb (GeneID 10383)
TUBB6; tubulin beta 6 class V (GeneID 84617)
TUBB8; tubulin beta 8 class VIII (GeneID 347688)

The network described above: Mutation-caused aberrant Htt to anterograde axonal transport
KEGG network element N00979, Homo sapiens
Type: Variant

Network maps
Huntington disease (nt06461)
Pathways of neurodegeneration (nt06466)

Pathways
Huntington disease (hsa05016)

Diseases
Huntington disease (H00059)

References
Millecamps S and Julien JP. Axonal transport deficits and neurodegenerative diseases. Nat Rev Neurosci 14:161-76 (2013) doi:10.1038/nrn3380
Coffey ET. Nuclear and cytosolic JNK signalling in neurons. Nat Rev Neurosci 15:285-99 (2014) doi:10.1038/nrn3729
Morfini GA et al. Pathogenic huntingtin inhibits fast axonal transport by activating JNK3 and phosphorylating kinesin. Nat Neurosci 12:864-71 (2009) doi:10.1038/nn.2346
Duncan JE and Goldstein LS. The genetics of axonal transport and axonal transport disorders. PLoS Genet 2:e124 (2006) doi:10.1371/journal.pgen.0020124
